N(6)-hexadecanoyl-L-lysyl-[protein] (cpd42647) in ModelSEED biochemistry

Formed in:
- hexadecanoyl-acp + L-lysyl-[protein] <=> H+ + ACP + N(6)-hexadecanoyl-L-lysyl-[protein] (rxn56959)
Consumed in:
- H2O + NAD + N(6)-hexadecanoyl-L-lysyl-[protein] <=> Nicotinamide + 2''-O-hexadecanoyl-ADP-D-ribose + L-lysyl-[protein] (rxn56947)